abietic acid biosynthesis

Organisms with evidence: Coniferophyta, Abies grandis, Picea abies, Pinus contorta, Pinus taeda
Source: PlantCyc 17.0

Reactions in order:
1. geranylgeranyl pyrophosphate => (+)-copalyl pyrophosphate (EC 5.5.1.12; RXN-4861)
   enzyme: (+)-copalyl diphosphate synthase [Picea abies], encoded by TPS-Iso; evidence: PMID 15310829. Note: A cDNA encoding a diterpene synthase was isolated from seedlings of Picea abies L. Karst. The gene was heterologously expressed into E. coli where it was shown to encode for a protein able to catalyze the conversion of geranylgeranyl pyrophosphate (GGPP)) into (+)-isopimara-7,15-diene [PMID 15310829].
   enzyme: (+)-copalyl diphosphate synthase [Abies grandis], encoded by gg-agi; evidence: PMID 8798524, 8053674. Note: An enzyme with abietadiene synthase activity was isolated from Grand Fir pine stems (Abies grandis). A cDNA clone was isolated from the stem tissue of Grand fir saplings using internal digestion fragments of the enzyme. The cDNA cloned and expressed into E. coli where was to encode a single, bifunctional enzyme that carries out the protonation-initiated cyclization (followed by a methyl migration) of geranylgeranyl pyrophosphate to (+)-copalyl pyrophosphate and the ionizatrion-initiated cyclization of (+)-copalyl pyrophosphate to abieta-7,13-diene.
   enzyme: copalyl diphosphate synthase [Salvia fruticosa], encoded by CDS; evidence: PMID 20333525, 26020634. Note: The CDS gene was identified by searching an EST database prepared from a cDNA library constructed from Salvia fruticosa leaf trichome total RNA for potential diterpene synthases. The gene showed homology to the family of copalyl diphosphate synthases. The highly conserved aspartate-rich DxDD motif, which is required for the protonation-dependent cyclization of GGDP, is present in the gene. The predicted mature version of the gene, lacking a putative chloroplast targeting peptide, was cloned with a His tag and expressed in Escherichia coli. The recombinant protein was affinity purified and incubated with GGDP, and GC-MS analysis identified the dephosphorylated product as as copalol, indicating CDS encodes a EC 5.5.1.12, copalyl diphosphate synthase.
   enzyme: ent-copalyl diphosphate synthase [Selaginella moellendorffii], encoded by CPSKSL1; evidence: PMID 21751328. Note: CPSKSL1 encodes a bifunctional enzyme that catalyzes the bicyclization of GGPP to (-)-ent-copalyl diphosphate as well as the downstream formation of a labdane-type diterpene (13E)-labda-7,13-dien-15-ol. Although the biological function of this enzyme has not yet been studied and the presence of (13E)-labda-7,13-dien-15-ol has not been confirmed in Selaginella, this compound has been found in other plant species including Nicotiana setchellii and Cistus incanus.
   enzyme: (+)-copalyl diphosphate synthase [Pinus taeda], encoded by TPS-LAS; evidence: PMID 15911762, 16497345. Note: A (-)-methyl jasmonate-inducible cDNA was isolated from loblolly pine sapling stems. The gene was heterologously expressed into E. coli where it was shown to encode for a protein able to catalyze the conversion of geranylgeranyl pyrophosphate (GGPP)) into abieta-7,13-diene. In addition to abietadiene, this enzyme converts GGPP into three more diterpenes: levopimaradiene, neoabietadiene and palustradiene. The former is in fact the prevalent product (45.5%), followed by abietadiene (27.6%), neoabietadiene (22.4%) and palustradiene (4.5%).
   enzyme: ent-copalyl diphosphate synthase [Selaginella moellendorffii], encoded by MDS; evidence: PMID 22027823. Note: MDS encodes a bifunctional enzyme that first catalyzes the isomerization of GGPP to (-)-ent-copalyl diphosphate followed by the production of the diterpene miltiradiene.
   enzyme: (+)-copalyl diphosphate synthase [Picea abies], encoded by TPS-LAS; evidence: PMID 15310829. Note: A cDNA encoding a diterpene synthase was isolated from seedlings of Picea abies L. Karst. The gene was heterologously expressed into E. coli where it was shown to encode for a protein able to catalyze the conversion of geranylgeranyl pyrophosphate (GGPP)) into abieta-7,13-diene [PMID 15310829]. In addition to abietadiene, this enzyme converts GGPP into three more diterpenes: levopimaradiene, neoabietadiene and palustradiene. The former is in fact the slightly prevalent product (36.5%), followed by abietadiene (32.1%), neoabietadiene (23.2%) and palustradiene (8.1%). Removal of the transit peptide does not improve expression in E. coli. In fact, the full-length clone has the highest diterpene synthase activity.
2. (+)-copalyl pyrophosphate => pyrophosphate + abieta-7,13-diene (EC 4.2.3.18; 4.2.3.18-RXN)
   enzyme: abietadiene synthase [Abies grandis], encoded by gg-agi; evidence: PMID 8798524, 8053674. Note: An enzyme with abietadiene synthase activity was isolated from Grand Fir pine stems (Abies grandis). A cDNA clone was isolated from the stem tissue of Grand fir saplings using internal digestion fragments of the enzyme. The cDNA cloned and expressed into E. coli where was to encode a single, bifunctional enzyme that carries out the protonation-initiated cyclization (followed by a methyl migration) of geranylgeranyl pyrophosphate to (+)-copalyl pyrophosphate and the ionizatrion-initiated cyclization of (+)-copalyl pyrophosphate to abieta-7,13-diene.
   enzyme: abietadiene synthase [Pinus taeda], encoded by TPS-LAS; evidence: PMID 15911762, 16497345. Note: A (-)-methyl jasmonate-inducible cDNA was isolated from loblolly pine sapling stems. The gene was heterologously expressed into E. coli where it was shown to encode for a protein able to catalyze the conversion of geranylgeranyl pyrophosphate (GGPP)) into abieta-7,13-diene. In addition to abietadiene, this enzyme converts GGPP into three more diterpenes: levopimaradiene, neoabietadiene and palustradiene. The former is in fact the prevalent product (45.5%), followed by abietadiene (27.6%), neoabietadiene (22.4%) and palustradiene (4.5%).
   enzyme: abietadiene synthase [Picea abies], encoded by TPS-LAS; evidence: PMID 15310829. Note: A cDNA encoding a diterpene synthase was isolated from seedlings of Picea abies L. Karst. The gene was heterologously expressed into E. coli where it was shown to encode for a protein able to catalyze the conversion of geranylgeranyl pyrophosphate (GGPP)) into abieta-7,13-diene [PMID 15310829]. In addition to abietadiene, this enzyme converts GGPP into three more diterpenes: levopimaradiene, neoabietadiene and palustradiene. The former is in fact the slightly prevalent product (36.5%), followed by abietadiene (32.1%), neoabietadiene (23.2%) and palustradiene (8.1%). Removal of the transit peptide does not improve expression in E. coli. In fact, the full-length clone has the highest diterpene synthase activity.
3. abieta-7,13-diene + dioxygen + a reduced [NADPH-hemoprotein reductase] => abieta-7,13-dien-18-ol + H2O + an oxidized [NADPH-hemoprotein reductase] (EC 1.14.14.144; RXN-8507)
   no enzyme is linked to this step in the database
4. abieta-7,13-dien-18-ol + a reduced [NADPH-hemoprotein reductase] + dioxygen => abieta-7,13-dien-18,18-diol + an oxidized [NADPH-hemoprotein reductase] + H2O (EC 1.14.13.109; RXN-8508)
   enzyme: abietadienol oxidase [Pinus taeda], encoded by CYP720B1; evidence: PMID 15911762, 16497345. Note: A (-)-methyl jasmonate-inducible cDNA was isolated from loblolly pine sapling stems, which catalyzes an array of consecutive oxidation reactions of multiple diterpene alcohol and aldehyde intermediates. Among the tested substrates are: abieta-7,13-dien-18-ol, dehydroabietadienol, isopimara-7,15-dienol, levopimaradienol, abieta-7,13-diene-18-al, dehydroabietadienal and isopimara-7,15-dienal. levopimaradienal could not be tested as this compound was unstable and oxidized to dehydroabietadienal. In addition, neoabietadienol and neoabietadienal were also tested but neither was metabolized by the enzyme, and therefore does not seem to be involved in neoabietic acid biosynthesis, a major resin acid component in loblolly pine. Assays using diterpene alcohols were monitored for the subsequent conversion of the aldehyde into the corresponding diterpene acid. In the case of abieta-7,13-dien-18-ol, abieta-7,13-diene-18-al accumulated predominantly for the first 10 min, suggesting that the aldehyde is not immediately channeled to form abieta-7,13-diene-18-oate. No enzyme activity was detected with abieta-7,13-diene as a substrate.
5. abieta-7,13-dien-18,18-diol => abieta-7,13-diene-18-al + H2O (RXN-8509; spontaneous)
6. abieta-7,13-diene-18-al + H2O + NAD+ => abieta-7,13-diene-18-oate + NADH + H+ (EC 1.2.1.74; RXN-10624)
   enzyme: abietadienal dehydrogenase [Abies grandis], gene not recorded; located in cytosol; evidence: PMID 8311462, 12232380. Note: abietadienal dehydrogenase catalyzes the last step of the pathway of abieta-7,13-diene-18-oate biosynthesis. abietadienal dehydrogenase activity has been demonstrated in cell-free stem extracts of Abies grandis. The activity was present in the cytoplasm and required NAD+ as cofactor, but did not require oxygen and was not inhibited by carbon monoxide, indicating that it is catalyzed by an operationally soluble aldehyde dehydrogenase, and not a P450 hydroxylase. Additional studies found that, unlike the hydroxylases that catalyze the two reactions upstream in the pathway, this enzyme is not inducible by wounding and is expressed constitutively at a high level. This suggests that the enzyme is not efficiently coupled to the earlier steps of the pathway.
7. abieta-7,13-diene-18-al + a reduced [NADPH-hemoprotein reductase] + dioxygen => abieta-7,13-diene-18-oate + an oxidized [NADPH-hemoprotein reductase] + H2O + H+ (EC 1.14.13; RXN-8510)
   enzyme: abietadienal oxidase [Pinus taeda], encoded by CYP720B1; evidence: PMID 15911762, 16497345. Note: A (-)-methyl jasmonate-inducible cDNA was isolated from loblolly pine sapling stems, which catalyzes an array of consecutive oxidation reactions of multiple diterpene alcohol and aldehyde intermediates. Among the tested substrates are: abieta-7,13-dien-18-ol, dehydroabietadienol, isopimara-7,15-dienol, levopimaradienol, abieta-7,13-diene-18-al, dehydroabietadienal and isopimara-7,15-dienal. levopimaradienal could not be tested as this compound was unstable and oxidized to dehydroabietadienal. In addition, neoabietadienol and neoabietadienal were also tested but neither was metabolized by the enzyme, and therefore does not seem to be involved in neoabietic acid biosynthesis, a major resin acid component in loblolly pine. Assays using diterpene alcohols were monitored for the subsequent conversion of the aldehyde into the corresponding diterpene acid. In the case of abieta-7,13-dien-18-ol, abieta-7,13-diene-18-al accumulated predominantly for the first 10 min, suggesting that the aldehyde is not immediately channeled to form abieta-7,13-diene-18-oate. No enzyme activity was detected with abieta-7,13-diene as a substrate.
   follows step 5

Genes (7): TPS-Iso, gg-agi, CDS, CPSKSL1, TPS-LAS, MDS, CYP720B1

Identifier: PWY-5411
Pathway class: Resin Acid Biosynthesis
Part of: superpathway of diterpene resin acids biosynthesis
Expected taxonomic range: Pinidae
References: PMID 15911762, 8798524, 8053674, 11337413, 16497345, 17082986, 11269960, 11105567, 16848519, 10748716, 11112547, 8135873, 9428161

Summary:
General Information: Oleoresin (also simply termed 'resin' or 'pitch') is a viscous secretion common in coniferous trees, which is involved in the chemical and physical defense of conifers against predators (such as bettles and fungal pathogens). The accumulated resin is released upon tissue injury and/or produced at the site of infestation (for review, see [PMID 11337413]). The predator is killed, encased in resin and expelled from the bore point of entry (a process called 'pitching out'). This process has the dual function of killing and expelling the predator, but also to form a physical barrier around the wound through evaporation of the oleoresin turpentine which allows the resin acids to seal the wound. Oleoresin is composed in roughly equal parts of volatile turpentine (a mixture of monoterpenes and sesquiterpenes) and rosin (also known as diterpene resin acids). The exact composition of turpentine and rosin varies from one conifer species to the next, as well as depending on the resin-producing tissue analyzed [PMID 11337413]. The main constituents of these fractions have been regrouped in the following pathways: superpathway of oleoresin turpentine biosynthesis and superpathway of diterpene resin acids biosynthesis. Concerning this pathway: Diterpene resin acids (DRAs) are major constituents of conifer oleoresin. They play important roles in conifer defense against insects (e.g. bark boring beetle) and microbial pathogens. DRAs are usually classified into two main categories: abietanes and pimaranes. Abietane-type diterpenes have been known to possess a variety of biological activities, such as antibacterial, cardiovascular [PMID 11105567], antioxidant [PMID 16848519] and aldose reductase and α-glucosidase inhibitory activities [PMID 10748716]. DRAs of the abietane family, characterized by the perhydrophenanthrene-type tricyclic ring structure of normal absolute configuration (C10 β-methyl) with an isopropyl group at C13 of the C ring, are the principal constituents of the rosin fraction of grand fir (Abies grandis) oleoresin [PMID 11112547]. Pimarene-type diterpenes have been involved in a variety of biological processes: inhibition of platelet formation [PMID 8135873], antimicrobial activity [PMID 9428161], or anti-inflammatory agents [PMID 9428161] (for review, see [PMID 8135873]). Abietic acid, an abietane-type DRA, is one of the principal resin acids [PMID 17082986, 11269960]. The formation of this acid involves the formation of the abietane skeleton via cyclization of the diterpenoid precursor geranylgeranyl pyrophosphate. This cyclization occurs via the formation of the intermediate (+)-copalyl pyrophosphate and is followed by the stepwise oxidation of the C18 methyl group of the derived olefin abieta-7,13-diene. Several abietadiene synthases have been identified, which can produce a variety of other olefins such as levopimaradiene or neoabietadiene [PMID 8798524, 15310829, 16497345]. The mechanism of oxidation of abieta-7,13-diene to abieta-7,13-diene-18-oate resembles that of the oxidation of ent-kaurene to ent-kaur-16-en-19-oate and that ent-kaur-16-en-19-oate to gibberellin A12 (see gibberellin A₁₂ biosynthesis) in which a single multifunctional enzyme (ent-kaurene oxidase) catalyze the consecutive oxidation steps. No single enzyme has been found to date that could catalyze all three conversion steps from abieta-7,13-diene to abieta-7,13-diene-18-oate, however, one enzyme from Pinus taeda (loblolly pine) could catalyze the two oxidation steps between abieta-7,13-dien-18-ol and abieta-7,13-diene-18-oate [PMID 15911762]. This same enzyme was additionally shown to be involved in the formation of other diterpene resin acids (such as dehydroabietate and levopimaric acid) [PMID 15911762]. To date, however, no enzyme catalyzing the first step of oxidation of abietadiene to abieta-7,13-dien-18-ol has been identified.
